Organism: Homo sapiens

Complexes listed under this subunit:
[this subunit] x8 [PDB; PDB:2hak, PDB:6c9d]

Subunit: MARK1